Isopentenyl diphosphate biosynthesis via DXP pathway in Neisseria gonorrhoeae (strain ATCC 700825 / FA 1090)

Class: Isoprenoid biosynthesis

Sub-pathway: isopentenyl diphosphate from 1-deoxy-D-xylulose 5-phosphate
Step 1 of 6: 1-deoxy-D-xylulose 5-phosphate reductoisomerase, gene dxr (NGO_1799), UniProt Q5F5X0, EC 1.1.1.267
  1-deoxy-D-xylulose 5-phosphate + NADPH + H(+) => 2-C-methyl-D-erythritol 4-phosphate + NADP(+) [RHEA:13717]
  Cofactors: Mg(2+), Mn(2+)
  Evidence for the pathway: by sequence model
Step 2 of 6: 2-C-methyl-D-erythritol 4-phosphate cytidylyltransferase, gene ispD (NGO_0972), UniProt Q5F829, EC 2.7.7.60
  2-C-methyl-D-erythritol 4-phosphate + CTP + H(+) = 4-CDP-2-C-methyl-D-erythritol + diphosphate [RHEA:13429]
  Evidence for the pathway: by sequence model
Step 3 of 6: 4-diphosphocytidyl-2-C-methyl-D-erythritol kinase, gene ispE (NGO_0440), UniProt Q5F9F6, EC 2.7.1.148
  4-CDP-2-C-methyl-D-erythritol + ATP = 4-CDP-2-C-methyl-D-erythritol 2-phosphate + ADP + H(+) [RHEA:18437]
  Function: Catalyzes the phosphorylation of the position 2 hydroxy group of 4-diphosphocytidyl-2C-methyl-D-erythritol.
  Evidence for the pathway: by sequence model
Step 4 of 6: 2-C-methyl-D-erythritol 2,4-cyclodiphosphate synthase, gene ispF (NGO_0971), UniProt Q5F830, EC 4.6.1.12
  4-CDP-2-C-methyl-D-erythritol 2-phosphate = 2-C-methyl-D-erythritol 2,4-cyclic diphosphate + CMP [RHEA:23864]
  Cofactors: a divalent metal cation
  Function: Involved in the biosynthesis of isopentenyl diphosphate (IPP) and dimethylallyl diphosphate (DMAPP), two major building blocks of isoprenoid compounds. Catalyzes the conversion of 4-diphosphocytidyl-2-C-methyl-D-erythritol 2-phosphate (CDP-ME2P) to 2-C-methyl-D-erythritol 2,4-cyclodiphosphate (ME-CPP) with a corresponding release of cytidine 5-monophosphate (CMP).
  Evidence for the pathway: by sequence model
Step 5 of 6: 4-hydroxy-3-methylbut-2-en-1-yl diphosphate synthase (flavodoxin), gene ispG (NGO_0594), UniProt Q5F913, EC 1.17.7.3
  (2E)-4-hydroxy-3-methylbut-2-enyl diphosphate + oxidized [flavodoxin] + H2O + 2 H(+) = 2-C-methyl-D-erythritol 2,4-cyclic diphosphate + reduced [flavodoxin] [RHEA:43604]
  Cofactors: [4Fe-4S] cluster
  Evidence for the pathway: by sequence model
Step 6 of 6: 4-hydroxy-3-methylbut-2-enyl diphosphate reductase, gene ispH (NGO_0072), UniProt Q5FAF2, EC 1.17.7.4
  isopentenyl diphosphate + 2 oxidized [2Fe-2S]-[ferredoxin] + H2O = (2E)-4-hydroxy-3-methylbut-2-enyl diphosphate + 2 reduced [2Fe-2S]-[ferredoxin] + 2 H(+) [RHEA:24488]
  dimethylallyl diphosphate + 2 oxidized [2Fe-2S]-[ferredoxin] + H2O = (2E)-4-hydroxy-3-methylbut-2-enyl diphosphate + 2 reduced [2Fe-2S]-[ferredoxin] + 2 H(+) [RHEA:24825]
  Cofactors: [4Fe-4S] cluster
  Evidence for the pathway: by sequence model
